# Fzd4+Lrp5
Organism: Mus musculus

Ligands in cell-cell communication lists:
Wnt1 (Proto-oncogene Wnt-1): listed by CellChatDB v2, LIANA mouse consensus; WNT signalling; secreted signaling; KEGG: mmu04310; PMID 23209147
Wnt10a (Protein Wnt-10a): listed by CellChatDB v2, LIANA mouse consensus; WNT signalling; secreted signaling; KEGG: mmu04310; PMID 23209147
Wnt10b (Protein Wnt-10b): listed by CellChatDB v2, LIANA mouse consensus; WNT signalling; secreted signaling; KEGG: mmu04310; PMID 23209147
Wnt16 (Protein Wnt-16): listed by CellChatDB v2, LIANA mouse consensus; WNT signalling; secreted signaling; KEGG: mmu04310; PMID 23209147
Wnt2 (Protein Wnt-2): listed by CellChatDB v2, LIANA mouse consensus; WNT signalling; secreted signaling; KEGG: mmu04310; PMID 23209147
Wnt2b (Protein Wnt-2b): listed by CellChatDB v2, LIANA mouse consensus; WNT signalling; secreted signaling; KEGG: mmu04310; PMID 23209147
Wnt3 (Proto-oncogene Wnt-3): listed by CellChatDB v2, LIANA mouse consensus; WNT signalling; secreted signaling; KEGG: mmu04310; PMID 23209147
Wnt3a (Protein Wnt-3a): listed by CellChatDB v2, LIANA mouse consensus; WNT signalling; secreted signaling; KEGG: mmu04310; PMID 23209147
Wnt4 (Protein Wnt-4): listed by CellChatDB v2, LIANA mouse consensus; WNT signalling; secreted signaling; KEGG: mmu04310; PMID 23209147
Wnt6 (Protein Wnt-6): listed by CellChatDB v2, LIANA mouse consensus; WNT signalling; secreted signaling; KEGG: mmu04310; PMID 23209147
Wnt7a (Protein Wnt-7a): listed by CellChatDB v2, LIANA mouse consensus; WNT signalling; secreted signaling; KEGG: mmu04310; PMID 23209147
Wnt7b (Protein Wnt-7b): listed by CellChatDB v2, LIANA mouse consensus; WNT signalling; secreted signaling; KEGG: mmu04310; PMID 23209147
Wnt8a (Protein Wnt-8a): listed by CellChatDB v2, LIANA mouse consensus; WNT signalling; secreted signaling; KEGG: mmu04310; PMID 23209147
Wnt8b (Protein Wnt-8b): listed by CellChatDB v2, LIANA mouse consensus; WNT signalling; secreted signaling; KEGG: mmu04310; PMID 23209147
Wnt9a (Protein Wnt-9a): listed by CellChatDB v2, LIANA mouse consensus; WNT signalling; secreted signaling; KEGG: mmu04310; PMID 23209147
Wnt9b (Protein Wnt-9b): listed by CellChatDB v2, LIANA mouse consensus; WNT signalling; secreted signaling; KEGG: mmu04310; PMID 23209147